FMN regulon
Shewanella amazonensis SB2B, RegPrecise 3

Biological process: Riboflavin biosynthesis
Effector: Flavin mononucleotide
Regulator family: RF00050
Regulog: FMN - Shewanellaceae
Regulator type: RNA regulatory element
Size: 1 genes in 1 operons
Method: comparative genomics reconstruction; positions are relative to the first gene's start codon

Regulated operons:
Operon ribB
  Element: ATCCCTGTCAGCCAG... at -208 (score 66.6)
  ribB (Sama_0143): 3,4-dihydroxy-2-butanone 4-phosphate synthase
